Type: protein
Organism: Homo sapiens

Curated causal relations that act on it:
- PTK2 (Focal adhesion kinase 1) up-regulates [this protein] by phosphorylation at Tyr265 (MTYVSSFyHAFSGAQ).
  Evidence (PMID 23454549; Homo sapiens): Phosphorylation at y12 by fak reduces _-actinin1's affinity for actin [25] and [27]. _-actinin4 is phosphorylated at y4, y31, and y265. Phosphorylation at y4 or y31 decreases its binding to actin [28] while phosphorylation of y265 increases its affinity for actin
- PTK2 (Focal adhesion kinase 1) down-regulates [this protein] by phosphorylation at Tyr31 (GGGSMGDyMAQEDDW), Tyr4 (yHAANQSY).
  Evidence (PMID 23454549; Homo sapiens): Phosphorylation at y12 by fak reduces _-actinin1's affinity for actin [25] and [27]. _-actinin4 is phosphorylated at y4, y31, and y265. Phosphorylation at y4 or y31 decreases its binding to actin [28] while phosphorylation of y265 increases its affinity for actin

Regulated entity: ACTN4
Identifier: O43707
Protein name: Alpha-actinin-4